Pathway figure: Top2b-regulated gene, Crx, is a master regulator of photoreceptor development and maintenance
Paper: Top2b-Regulated Genes and Pathways Linked to Retinal Homeostasis and Degeneration. Merna M. Ibrahim, et al. Cells. 2025 Jun;14(12). PMC12191222, F7
Possible Homo sapiens genes, matched automatically to the figure's text: PDE6B, TOP2B, CRX, NR2E3, NRL, OTX2

Caption: Top2b-regulated gene, Crx, is a master regulator of photoreceptor development and maintenance [8]. Pathway based on Langouet et al., 2022 [35], Zheng & Chen., 2024 [34], Pan et al., 2023 [36], and Peng et al., 2005 [37]. Top2b regulation of Crx represents a critical control point for photoreceptor development, differentiation, and survival. Red arrows denote downregulation, while red crosses in this figure denote a lack of protein binding and a lack of repression due to absence. The upward blue arrow represents upregulation
